Reaction: FMNH2 + 2 H(+) + 4-[2-(5-Hydroxy-2-methylphenyl)ethyl]-7a-methylhexahydro-1H-indene-1,5(4H)-dione + O2 = FMN + 3,4-dihydroxy-9,10-secoandrosta-1,3,5(10)-triene-9,17-dione + H2O
Mass and charge balanced.
Compounds:
- FMNH2 (MNXM1107623; chebi:57618), C17H21N4O9P, charge -2, SMILES CC1=C(C)C=C2C(=C1)NC1=C(NC(=O)NC1=O)N2C[C@H](O)[C@H](O)[C@H](O)COP(=O)([O-])[O-]
- H(+) (MNXM1; mnx:PROTON), H, charge 1, SMILES [H+]
- 4-[2-(5-Hydroxy-2-methylphenyl)ethyl]-7a-methylhexahydro-1H-indene-1,5(4H)-dione (MNXM4335; chebi:182415), C19H24O3, charge 0, SMILES CC1=C(CC[C@@H]2C(=O)CC[C@]3(C)C(=O)CC[C@@H]23)C=C(O)C=C1
- O2 (MNXM735438; chebi:15379), O2, charge 0, SMILES O=O
- FMN (MNXM1364147; chebi:17621), C17H21N4O9P, charge 0, SMILES CC1=C(C)C=C2C(=C1)N=C1C(=O)NC(=O)N=C1N2C[C@H](O)[C@H](O)[C@H](O)COP(=O)(O)O
- 3,4-dihydroxy-9,10-secoandrosta-1,3,5(10)-triene-9,17-dione (MNXM2606; chebi:15896), C19H24O4, charge 0, SMILES CC1=CC=C(O)C(O)=C1CC[C@@H]1C(=O)CC[C@]2(C)C(=O)CC[C@@H]12
- H2O (WATER; mnx:WATER), H2O, charge 0, SMILES [H]O[H]

The same reaction in each source database:
- KEGG: 3-Hydroxy-9,10-secoandrosta-1,3,5(10)-triene-9,17-dione + Reduced FMN + Oxygen <=> 3,4-Dihydroxy-9,10-secoandrosta-1,3,5(10)-triene-9,17-dione + FMN + H2O
- ModelSEED: O2 + FMNH2 + 3-Hydroxy-9,10-secoandrosta-1,3,5(10)-triene-9,17-dione = H2O + FMN + 3,4-Dihydroxy-9,10-secoandrosta-1,3,5(10)-triene-9,17-dione

Names: 3-hydroxy-9,10-secoandrosta-1,3,5(10)-triene-9,17-dione,FMNH2:oxygen oxidoreductase; 3-hydroxy-9,10-secoandrosta-1,3,5(10)-triene-9,17-dione monooxygenase; 3-hydroxy-9,10-secoandrosta-1,3,5(10)-triene-9,17-dione,FADH2:oxygen oxidoreductase; HsaA; R09819
EC numbers: 1.14.14.12 (3-hydroxy-9,10-secoandrosta-1,3,5(10)-triene-9,17-dione monooxygenase)
Source identifiers: KEGG R09819, ModelSEED rxn16660
MetaNetX MNXR198732
